Organism: Homo sapiens
Category: Metabolite Pathway / Metabolic

Reactions and transport:
1. Ethanolamine + Adenosine triphosphate => Adenosine diphosphate + Hydrogen Ion + O-Phosphoethanolamine; catalyst: Choline kinase alpha (CHKA); EC 2.7.1.82
2. Cytidine triphosphate + O-Phosphoethanolamine => CDP-Ethanolamine + Pyrophosphate; catalyst: Ethanolamine-phosphate cytidylyltransferase (PCYT2); EC 2.7.7.14
3. CDP-Ethanolamine + DG(11D5/9D3/0:0) => Cytidine monophosphate + PE(11D5/9D3); catalyst: Choline/ethanolaminephosphotransferase 1 (CEPT1)
4. PC(11D5/9D3) + L-Serine => PS(11D5/9D3) + Choline; catalyst: Phosphatidylserine synthase 1 (PTDSS1); EC 2.7.8.-
5. PS(11D5/9D3) => PE(11D5/9D3) + Carbon dioxide; catalyst: Phosphatidylserine decarboxylase proenzyme (PISD)

Linked pathways:
Phosphatidylcholine Biosynthesis via PC(11D5/9D3)

Proteins:
Phosphatidylserine synthase 1 (PTDSS1, P48651); Phosphatidylserine decarboxylase proenzyme (PISD, Q9UG56); Ethanolamine-phosphate cytidylyltransferase (PCYT2, Q99447); Choline/ethanolaminephosphotransferase 1 (CEPT1, Q9Y6K0); Choline kinase alpha (CHKA, P35790)

Metabolites:
Adenosine diphosphate; Adenosine triphosphate; CDP-Ethanolamine; Carbon dioxide; Choline; Cytidine monophosphate; Cytidine triphosphate; DG(11D5/9D3/0:0); Ethanolamine; Hydrogen Ion; L-Serine; O-Phosphoethanolamine; PC(11D5/9D3); PE(11D5/9D3); PS(11D5/9D3); Pyrophosphate

Description:
Phosphatidylethanolamines (PE) are a class of phospholipids that incorporate a phosphoric acid headgroup into a diacylglycerol backbone. They are the second most abundant phospholipid in eukaryotic cell membranes, and contrary to phosphatidylcholine, it is concentrated with phosphatidylserine in the cell membrane's inner leaflet. In Homo sapiens, there exist two phosphatidylethanolamine biosynthesis pathways. In the visualization, all enzymes that are dark green in colour are membrane-localized. The first pathway synthesizes phosphatidylethanolamine from ethanolamine via the Kennedy pathway. First, the cytosol-localized enzyme choline/ethanolamine kinase catalyzes the conversion of choline into phosphocholine. Second, choline-phosphate cytidylyltransferase, localized to the endoplasmic reticulum membrane, catalyzes the conversion of phosphocholine to CDP-choline. Last, choline/ethanolaminephosphotransferase catalyzes phosphatidylcholine biosynthesis from CDP-choline. It requires either magnesium or manganese ions as cofactors. Phosphatidylethanolamine is also synthesized from phosphatidylserine at the mitochondrial inner membrane by phosphatidylserine decarboxylase. Phosphatidylserine, itself, is synthesized using a base-exchange reaction with phosphatidylcholine. This reaction is catalyzed by phosphatidylserine synthase which is located in the endoplasmic reticulum membrane.

References:
PMID 22791820, PMID 10893425, PMID 19915674, PMID 1618328, PMID 16554811, PMID 15489334, PMID 9083101, PMID 14702039

Pathway: Phosphatidylethanolamine Biosynthesis PE(11D5/9D3) (SMP0030334, PW031216)